Pathway figure: Canonical and non-canonical inflammasome pathways in pyroptosis
Paper: Regulated Cell Death of Alveolar Macrophages in Acute Lung Inflammation: Current Knowledge and Perspectives. Siwei Xia, et al. J Inflamm Res. 2024;17(NA). PMC11669335, F3
Possible Homo sapiens genes, matched automatically to the figure's text: NLRP3, IL1B, GSDMD

Caption: The canonical and non-canonical inflammasome pathways in pyroptosis. In the canonical pyroptosis pathway, active NLRP3 binds Pro-caspase-1 via ACS to form NLRP3 inflammasome, followed by activation of Caspase-1. Active Caspase-1 mediates the maturation and cleavage of IL-18 and IL-1β from the GSDMD, which forms membrane pores and releases cytoplasmic inflammatory contents, leading to cellular pyroptosis. In the non-canonical pyroptosis pathway, lipopolysaccharide (LPS) derived from Gram-negative bacteria directly activates Caspase-4/5/11. Activated Caspase-4/5/11 cleaves the GSDMD to induce pore formation, while activating the NLRP3 inflammasome through K efflux, leading to pyroptosis. Created in BioRender. Xia, S. (2024) https://BioRender.com/y83o292
